lead acetate (part 3 of 6)
Mus musculus, Comparative Toxicogenomics Database, MeSH C008261

- [lead acetate results in increased abundance of Lead] promotes the reaction [[sodium arsenite results in increased abundance of Arsenic] which results in decreased expression of PGK1 mRNA] (PMID 38157908)
- [lead acetate results in increased abundance of Lead] promotes the reaction [[sodium arsenite results in increased abundance of Arsenic] which results in decreased expression of PGK1 protein] (PMID 38157908)
- [[lead acetate results in increased abundance of Lead] co-treated with [sodium arsenite results in increased abundance of Arsenic]] results in decreased expression of PGM1 mRNA (PMID 38157908)
- [[lead acetate results in increased abundance of Lead] co-treated with [sodium arsenite results in increased abundance of Arsenic]] results in decreased expression of PGM1 protein (PMID 38157908)
- [lead acetate results in increased abundance of Lead] which results in increased methylation of PI16 5' UTR (PMID 33445541)
- [lead acetate results in increased abundance of Lead] which results in increased methylation of PI16 exon (PMID 33445541)
- [lead acetate results in increased abundance of Lead] which results in increased methylation of PI16 intron (PMID 33445541)
- [lead acetate results in increased abundance of Lead] which results in increased methylation of PI16 promoter (PMID 33445541)
- 3,4-di-O-caffeoylquinic acid inhibits the reaction [lead acetate results in decreased phosphorylation of PIK3CA protein] (PMID 37385299)
- [lead acetate results in increased abundance of Lead] which results in increased methylation of PITPNC1 intron (PMID 33445541)
- [lead acetate results in increased abundance of Lead] which results in decreased expression of PORCN mRNA (PMID 37436718)
- [lead acetate results in increased abundance of Lead] which results in decreased expression of PORCN protein (PMID 37436718)
- [[lead acetate results in increased abundance of Lead] which results in decreased expression of PORCN protein] which results in decreased localization of WNT3A protein (PMID 37436718)
- PPARGC1A protein affects the reaction [lead acetate results in increased expression of SIRT3 protein] (PMID 27236077)
- Clotrimazole inhibits the reaction [lead acetate promotes the reaction [PRDX2 protein binds to PRDX2 protein]] (PMID 22033380)
- lead acetate promotes the reaction [PRDX2 protein binds to PRDX2 protein] (PMID 22033380)
- [S-allylcysteine co-treated with Clotrimazole] inhibits the reaction [lead acetate affects the localization of PRDX2 protein] (PMID 22033380)
- [S-allylcysteine co-treated with Clotrimazole] inhibits the reaction [lead acetate promotes the reaction [PRDX2 protein binds to PRDX2 protein]] (PMID 22033380)
- S-allylcysteine inhibits the reaction [lead acetate affects the localization of PRDX2 protein] (PMID 22033380)
- S-allylcysteine inhibits the reaction [lead acetate promotes the reaction [PRDX2 protein binds to PRDX2 protein]] (PMID 22033380)
- [lead acetate results in increased abundance of Lead] which results in increased methylation of PRKCE intron (PMID 33445541)
- lead acetate results in increased phosphorylation of and affects the localization of PRKN protein (PMID 29660402)
- [lead acetate results in increased abundance of Lead] which results in decreased methylation of PRPF19 intron (PMID 33445541)
- [2-(4-morpholinyl)-8-phenyl-4H-1-benzopyran-4-one co-treated with U 0126] inhibits the reaction [lead acetate results in increased expression of PTGS2 protein] (PMID 24530660)
- 2-(4-morpholinyl)-8-phenyl-4H-1-benzopyran-4-one inhibits the reaction [lead acetate results in increased expression of PTGS2 protein] (PMID 24530660)
- U 0126 inhibits the reaction [lead acetate results in increased expression of PTGS2 protein] (PMID 24530660)
- [lead acetate results in increased abundance of Lead] which results in decreased methylation of PTP4A3 intron (PMID 33445541)
- [lead acetate results in increased abundance of Lead] which affects the methylation of RBFOX1 intron (PMID 33445541)
- [2-(4-morpholinyl)-8-phenyl-4H-1-benzopyran-4-one co-treated with U 0126] inhibits the reaction [lead acetate results in increased expression of RELA protein] (PMID 24530660)
- 2-(4-morpholinyl)-8-phenyl-4H-1-benzopyran-4-one inhibits the reaction [lead acetate results in increased expression of RELA protein] (PMID 24530660)
- 3,4-di-O-caffeoylquinic acid inhibits the reaction [lead acetate results in increased expression of RELA protein] (PMID 37385299)
- [lead acetate results in increased abundance of Lead] which results in increased phosphorylation of RELA protein (PMID 38180308)
- lead acetate results in increased phosphorylation of and results in increased expression of RELA protein (PMID 24530660)
- [[Microplastics results in increased abundance of [Polyvinyl Chloride co-treated with Polyethylene]] co-treated with [lead acetate results in increased abundance of Lead]] results in increased phosphorylation of RELA protein (PMID 38180308)
- [Microplastics results in increased abundance of [Polyvinyl Chloride co-treated with Polyethylene]] promotes the reaction [[lead acetate results in increased abundance of Lead] which results in increased phosphorylation of RELA protein] (PMID 38180308)
- pyrrolidine dithiocarbamic acid inhibits the reaction [lead acetate results in increased expression of RELA protein] (PMID 36539177)
- U 0126 inhibits the reaction [lead acetate results in increased expression of RELA protein] (PMID 24530660)
- REST protein promotes the reaction [lead acetate results in decreased expression of SV2C mRNA] (PMID 29505838)
- REST protein promotes the reaction [lead acetate results in decreased expression of SV2C protein] (PMID 29505838)
- [lead acetate results in increased abundance of Lead] which results in decreased expression of RHO mRNA (PMID 28050121)
- [lead acetate results in increased abundance of Lead] which results in decreased expression of RHO protein (PMID 28050121)
- [lead acetate results in increased abundance of Lead] which results in increased expression of SEPTIN12 mRNA (PMID 32142724)
- [lead acetate results in increased abundance of Lead] which results in increased expression of SEPTIN12 protein (PMID 32142724)
- lead acetate results in decreased expression of and affects the localization of SLC16A3 protein (PMID 30615929)
- [lead acetate results in increased abundance of Lead] which results in increased expression of SLC16A3 protein (PMID 34508822)
- [Zinc Acetate results in increased abundance of Zinc] inhibits the reaction [[lead acetate results in increased abundance of Lead] which results in increased expression of SLC16A3 protein] (PMID 34508822)
- [[lead acetate results in increased abundance of Lead] co-treated with [sodium arsenite results in increased abundance of Arsenic]] results in decreased expression of SLC2A1 mRNA (PMID 38157908)
- [lead acetate results in increased abundance of Lead] which results in decreased expression of SLC2A1 protein (PMID 34508822)
- [Zinc Acetate results in increased abundance of Zinc] inhibits the reaction [[lead acetate results in increased abundance of Lead] which results in decreased expression of SLC2A1 protein] (PMID 34508822)
- [lead acetate results in increased abundance of Lead] which results in decreased expression of SLC2A3 protein (PMID 34508822)
- [[lead acetate results in increased abundance of Lead] co-treated with [cupric chloride results in increased abundance of Copper]] results in increased expression of SLC31A1 protein (PMID 40010429)
- [lead acetate results in increased abundance of Lead] which results in increased expression of SLC31A1 protein (PMID 40010429)
- Clotrimazole inhibits the reaction [lead acetate results in increased activity of SMPD1 protein] (PMID 22033380)
- [S-allylcysteine co-treated with Clotrimazole] inhibits the reaction [lead acetate results in increased activity of SMPD1 protein] (PMID 22033380)
- S-allylcysteine inhibits the reaction [lead acetate results in increased activity of SMPD1 protein] (PMID 22033380)
- 3,4-di-O-caffeoylquinic acid inhibits the reaction [lead acetate results in decreased activity of SOD1 protein] (PMID 37385299)
- Acetylcysteine inhibits the reaction [[cupric chloride results in increased abundance of Copper] inhibits the reaction [[lead acetate results in increased abundance of Lead] which results in increased activity of SOD1 protein]] (PMID 40010429)
- Acetylcysteine inhibits the reaction [[lead acetate results in increased abundance of Lead] inhibits the reaction [[cupric chloride results in increased abundance of Copper] which results in increased activity of SOD1 protein]] (PMID 40010429)
- [cupric chloride results in increased abundance of Copper] inhibits the reaction [[lead acetate results in increased abundance of Lead] which results in increased activity of SOD1 protein] (PMID 40010429)
- [lead acetate results in increased abundance of Lead] inhibits the reaction [[cupric chloride results in increased abundance of Copper] which results in increased activity of SOD1 protein] (PMID 40010429)
- [lead acetate results in increased abundance of Lead] which results in decreased activity of SOD1 protein (PMID 34508822)
- [lead acetate results in increased abundance of Lead] which results in increased activity of SOD1 protein (PMID 40010429)
- mitoquinone inhibits the reaction [[cupric chloride results in increased abundance of Copper] inhibits the reaction [[lead acetate results in increased abundance of Lead] which results in increased activity of SOD1 protein]] (PMID 40010429)
- mitoquinone inhibits the reaction [[lead acetate results in increased abundance of Lead] inhibits the reaction [[cupric chloride results in increased abundance of Copper] which results in increased activity of SOD1 protein]] (PMID 40010429)
- tetrathiomolybdate inhibits the reaction [[cupric chloride results in increased abundance of Copper] inhibits the reaction [[lead acetate results in increased abundance of Lead] which results in increased activity of SOD1 protein]] (PMID 40010429)
- tetrathiomolybdate inhibits the reaction [[lead acetate results in increased abundance of Lead] inhibits the reaction [[cupric chloride results in increased abundance of Copper] which results in increased activity of SOD1 protein]] (PMID 40010429)
- [Zinc Acetate results in increased abundance of Zinc] inhibits the reaction [[lead acetate results in increased abundance of Lead] which results in decreased activity of SOD1 protein] (PMID 34508822)
- Acetylcysteine inhibits the reaction [[cupric chloride results in increased abundance of Copper] inhibits the reaction [[lead acetate results in increased abundance of Lead] which results in increased activity of SOD2 protein]] (PMID 40010429)
- Acetylcysteine inhibits the reaction [[lead acetate results in increased abundance of Lead] inhibits the reaction [[cupric chloride results in increased abundance of Copper] which results in increased activity of SOD2 protein]] (PMID 40010429)
- [cupric chloride results in increased abundance of Copper] inhibits the reaction [[lead acetate results in increased abundance of Lead] which results in increased activity of SOD2 protein] (PMID 40010429)
- [lead acetate results in increased abundance of Lead] inhibits the reaction [[cupric chloride results in increased abundance of Copper] which results in increased activity of SOD2 protein] (PMID 40010429)
- [lead acetate results in increased abundance of Lead] which results in increased activity of SOD2 protein (PMID 40010429)
- mitoquinone inhibits the reaction [[cupric chloride results in increased abundance of Copper] inhibits the reaction [[lead acetate results in increased abundance of Lead] which results in increased activity of SOD2 protein]] (PMID 40010429)
- mitoquinone inhibits the reaction [[lead acetate results in increased abundance of Lead] inhibits the reaction [[cupric chloride results in increased abundance of Copper] which results in increased activity of SOD2 protein]] (PMID 40010429)
- tetrathiomolybdate inhibits the reaction [[cupric chloride results in increased abundance of Copper] inhibits the reaction [[lead acetate results in increased abundance of Lead] which results in increased activity of SOD2 protein]] (PMID 40010429)
- tetrathiomolybdate inhibits the reaction [[lead acetate results in increased abundance of Lead] inhibits the reaction [[cupric chloride results in increased abundance of Copper] which results in increased activity of SOD2 protein]] (PMID 40010429)
- [lead acetate results in increased abundance of Lead] which results in increased methylation of SORCS2 intron (PMID 33445541)
- [lead acetate results in increased abundance of Lead] which results in decreased methylation of SPAG16 intron (PMID 33445541)
- [lead acetate results in increased abundance of Lead] which results in decreased expression of SPATA6 mRNA (PMID 32142724)
- [lead acetate results in increased abundance of Lead] which results in decreased expression of SPATA6 protein (PMID 32142724)
- [lead acetate results in increased abundance of Lead] which results in decreased expression of SPATC1L mRNA (PMID 32142724)
- [lead acetate results in increased abundance of Lead] which results in decreased expression of SPATC1L protein (PMID 32142724)
- Glycine inhibits the reaction [lead acetate results in decreased expression of STAR mRNA] (PMID 36088639)
- lead acetate inhibits the reaction [Bucladesine results in increased expression of STAR protein] (PMID 11213355)
- [lead acetate results in increased abundance of Lead] which results in decreased expression of STAR mRNA (PMID 36484981)
- Taurine inhibits the reaction [[lead acetate results in increased abundance of Lead] which results in decreased expression of STAR mRNA] (PMID 36484981)
- baricitinib inhibits the reaction [[lead acetate results in increased abundance of Lead] which results in decreased phosphorylation of STAT1 protein] (PMID 32428222)
- [lead acetate results in increased abundance of Lead] which results in decreased phosphorylation of STAT1 protein (PMID 32428222)
- [lead acetate results in increased abundance of Lead] which results in increased methylation of STAT5B intron (PMID 33445541)
- [lead acetate results in increased abundance of Lead] which results in increased methylation of SUN5 promoter (PMID 33445541)
- [lead acetate results in increased abundance of Lead] which results in decreased expression of SYP mRNA (PMID 26660114)
- [lead acetate results in increased abundance of Lead] which results in decreased expression of SYP protein (PMID 26660114)
- [lead acetate results in increased abundance of Lead] which results in increased methylation of TBC1D14 exon (PMID 33445541)
- [lead acetate results in increased abundance of Lead] which results in increased methylation of TBC1D14 intron (PMID 33445541)
- [lead acetate results in increased abundance of Lead] which results in increased methylation of TBC1D14 promoter (PMID 33445541)
- [lead acetate results in increased abundance of Lead] which results in decreased methylation of TBX3OS2 intron (PMID 33445541)
- [lead acetate results in increased abundance of Lead] which results in decreased expression of TJP1 protein (PMID 31730887)
- 3,4-di-O-caffeoylquinic acid inhibits the reaction [lead acetate results in increased expression of TLR4 protein] (PMID 37385299)
- 1,2-bis(2-aminophenoxy)ethane-N,N,N',N'-tetraacetic acid inhibits the reaction [[lead acetate results in increased abundance of Lead] which results in increased expression of and results in increased secretion of TNF protein] (PMID 36308466)
- [2-(4-morpholinyl)-8-phenyl-4H-1-benzopyran-4-one co-treated with U 0126] inhibits the reaction [lead acetate results in increased secretion of TNF protein] (PMID 24530660)
- 2-(4-morpholinyl)-8-phenyl-4H-1-benzopyran-4-one inhibits the reaction [lead acetate results in increased secretion of TNF protein] (PMID 24530660)
- 3,4-di-O-caffeoylquinic acid inhibits the reaction [lead acetate results in increased expression of TNF protein] (PMID 37385299)
- Celecoxib inhibits the reaction [lead acetate results in increased secretion of TNF protein] (PMID 24530660)
- chelerythrine inhibits the reaction [lead acetate promotes the reaction [lipopolysaccharide, E coli O55-B5 results in increased expression of TNF protein]] (PMID 16581537)
- chelerythrine inhibits the reaction [lead acetate results in increased expression of TNF protein] (PMID 15302094)
- gadolinium chloride inhibits the reaction [lead acetate promotes the reaction [lipopolysaccharide, E coli O55-B5 results in increased expression of TNF protein]] (PMID 16581537)
- lead acetate promotes the reaction [lipopolysaccharide, E coli O55-B5 results in increased expression of TNF protein] (PMID 16581537)
- [lead acetate results in increased abundance of Lead] which results in increased expression of and results in increased secretion of TNF protein (PMID 36308466)
- [lead acetate results in increased abundance of Lead] which results in increased expression of TNF mRNA (PMID 37397918)
- [lead acetate results in increased abundance of Lead] which results in increased expression of TNF protein (PMID 38180308)
- [[Microplastics results in increased abundance of [Polyvinyl Chloride co-treated with Polyethylene]] co-treated with [lead acetate results in increased abundance of Lead]] results in increased expression of TNF protein (PMID 38180308)
- Minocycline inhibits the reaction [lead acetate results in increased secretion of TNF protein] (PMID 24530660)
- MitoTEMPO inhibits the reaction [[lead acetate results in increased abundance of Lead] which results in increased expression of and results in increased secretion of TNF protein] (PMID 36308466)
- N-(1,2,3,5,6,7-hexahydro-S-indacen-4-ylcarbamoyl)-4-(2-hydroxy-2-propanyl)-2-furansulfonamide inhibits the reaction [[lead acetate results in increased abundance of Lead] which results in increased expression of and results in increased secretion of TNF protein] (PMID 36308466)
- Pentoxifylline inhibits the reaction [lead acetate promotes the reaction [lipopolysaccharide, E coli O55-B5 results in increased expression of TNF protein]] (PMID 16581537)
- U 0126 inhibits the reaction [lead acetate promotes the reaction [lipopolysaccharide, E coli O55-B5 results in increased expression of TNF protein]] (PMID 16581537)
- U 0126 inhibits the reaction [lead acetate results in increased secretion of TNF protein] (PMID 24530660)
- [lead acetate results in increased abundance of Lead] which results in decreased expression of TNP2 mRNA (PMID 32142724)
- [lead acetate results in increased abundance of Lead] which results in decreased expression of TNP2 protein (PMID 32142724)
- [lead acetate results in increased abundance of Lead] which results in increased methylation of TNRC6A exon (PMID 33445541)
- [lead acetate results in increased abundance of Lead] which results in increased methylation of TNRC6A intron (PMID 33445541)
- [lead acetate results in increased abundance of Lead] which results in decreased methylation of TULP2 exon (PMID 33445541)
- [lead acetate results in increased abundance of Lead] which results in increased methylation of UNC5CL 3' UTR (PMID 33445541)
- [lead acetate results in increased abundance of Lead] which results in increased methylation of UNC5CL exon (PMID 33445541)
- [lead acetate results in increased abundance of Lead] which results in increased methylation of UNC5CL intron (PMID 33445541)
- [lead acetate results in increased abundance of Lead] which results in decreased expression of VAMP2 mRNA (PMID 35367965)
- [lead acetate results in increased abundance of Lead] which results in decreased expression of VAMP2 protein (PMID 35367965)
- [lead acetate results in increased abundance of Lead] which affects the expression of VSX2 protein (PMID 28050121)
- [lead acetate results in increased abundance of Lead] which results in increased expression of VSX2 mRNA (PMID 28050121)
- [lead acetate results in increased abundance of Lead] inhibits the reaction [[sodium arsenite results in increased abundance of Arsenic] which results in increased expression of WNT11 mRNA] (PMID 38157908)
- [lead acetate results in increased abundance of Lead] inhibits the reaction [[sodium arsenite results in increased abundance of Arsenic] which results in increased expression of WNT11 protein] (PMID 38157908)
- [lead acetate results in increased abundance of Lead] which results in decreased localization of WNT3A protein (PMID 37436718)
- [lead acetate results in increased abundance of Lead] which results in increased expression of WNT3A mRNA (PMID 37436718)
- [lead acetate results in increased abundance of Lead] which results in increased expression of WNT3A protein (PMID 37436718)
- [lead acetate results in increased abundance of Lead] inhibits the reaction [[sodium arsenite results in increased abundance of Arsenic] which results in increased expression of WNT8A mRNA] (PMID 38157908)
- [lead acetate results in increased abundance of Lead] which results in decreased expression of XIAP mRNA (PMID 32344020)
- [lead acetate results in increased abundance of Lead] which results in decreased expression of XIAP protein (PMID 32344020)
- [lead acetate results in increased abundance of Lead] which results in decreased methylation of ZDHHC14 intron (PMID 33445541)

Effects on cell and tissue processes:
- [lead acetate results in increased abundance of Lead] which results in decreased 6-phosphofructokinase activity, in Testis (PMID 34508822)
- lead acetate results in decreased activation of protein kinase A activity, in Brain (PMID 23855546)
- Quercetin inhibits the reaction [lead acetate results in decreased activation of protein kinase A activity], in Brain (PMID 23855546)
- lead acetate results in decreased activation of protein kinase B activity, in Brain (PMID 23501611, 23855546)
- puerarin inhibits the reaction [lead acetate results in decreased activation of protein kinase B activity], in Brain (PMID 23501611)
- Quercetin inhibits the reaction [lead acetate results in decreased activation of protein kinase B activity], in Brain (PMID 23855546)
- 3,4-di-O-caffeoylquinic acid inhibits the reaction [lead acetate results in decreased antioxidant activity], in Brain (PMID 37385299)
- lead acetate results in decreased antioxidant activity, in Brain (PMID 37385299)
- [lead acetate results in increased abundance of Lead] which results in increased apoptotic chromosome condensation, in Hepatocytes (PMID 38180308)
- [[Microplastics results in increased abundance of [Polyvinyl Chloride co-treated with Polyethylene]] co-treated with [lead acetate results in increased abundance of Lead]] results in increased apoptotic chromosome condensation, in Hepatocytes (PMID 38180308)
- Acetylcysteine inhibits the reaction [[cupric chloride results in increased abundance of Copper] promotes the reaction [[lead acetate results in increased abundance of Lead] which results in increased apoptotic process]], in Neurons, Cell Line, Transformed (PMID 40010429)
- [cupric chloride results in increased abundance of Copper] promotes the reaction [[lead acetate results in increased abundance of Lead] which results in increased apoptotic process], in Neurons, Cell Line, Transformed (PMID 40010429)
- [lead acetate results in increased abundance of Lead] which results in increased apoptotic process, in Neurons, Cell Line, Transformed (PMID 40010429)
- lead acetate results in increased apoptotic process, in Sertoli Cells, Cell Line (PMID 27236077)
- lead acetate results in increased apoptotic process, in Brain, Cell Line, Tumor (PMID 27604105)
- MIR671 mRNA inhibits the reaction [lead acetate results in increased apoptotic process], in Brain, Cell Line, Tumor (PMID 27604105)
- mitoquinone inhibits the reaction [[cupric chloride results in increased abundance of Copper] promotes the reaction [[lead acetate results in increased abundance of Lead] which results in increased apoptotic process]], in Neurons, Cell Line, Transformed (PMID 40010429)
- PPARGC1A protein inhibits the reaction [lead acetate results in increased apoptotic process], in Sertoli Cells, Cell Line (PMID 27236077)
- tetrathiomolybdate inhibits the reaction [[cupric chloride results in increased abundance of Copper] promotes the reaction [[lead acetate results in increased abundance of Lead] which results in increased apoptotic process]], in Neurons, Cell Line, Transformed (PMID 40010429)
- lead acetate results in decreased ATP biosynthetic process, in Sertoli Cells, Cell Line (PMID 27236077)
- PPARGC1A protein inhibits the reaction [lead acetate results in decreased ATP biosynthetic process], in Sertoli Cells, Cell Line (PMID 27236077)
- Glycine inhibits the reaction [lead acetate results in increased ATP metabolic process], in Spermatozoa, Mitochondria (PMID 36088639)
- Glycine inhibits the reaction [[lead acetate results in increased ATP metabolic process] which results in decreased abundance of Adenosine Triphosphate], in Spermatozoa, Mitochondria (PMID 36088639)
- [lead acetate results in increased abundance of Lead] which affects ATP metabolic process, in Testis (PMID 34508822)
- [lead acetate results in increased abundance of Lead] which affects ATP metabolic process, in Spermatozoa (PMID 36484981)
- [[lead acetate results in increased abundance of Lead] which affects ATP metabolic process] which results in decreased abundance of Adenosine Triphosphate, in Testis (PMID 34508822)
- [[lead acetate results in increased abundance of Lead] which affects ATP metabolic process] which results in decreased abundance of Adenosine Triphosphate, in Spermatozoa (PMID 36484981)
- lead acetate results in increased ATP metabolic process, in Spermatozoa, Mitochondria (PMID 36088639)
- [lead acetate results in increased ATP metabolic process] which results in decreased abundance of Adenosine Triphosphate, in Spermatozoa, Mitochondria (PMID 36088639)
- Taurine inhibits the reaction [[[lead acetate results in increased abundance of Lead] which affects ATP metabolic process] which results in decreased abundance of Adenosine Triphosphate], in Spermatozoa (PMID 36484981)
- [Zinc Acetate results in increased abundance of Zinc] inhibits the reaction [[[lead acetate results in increased abundance of Lead] which affects ATP metabolic process] which results in decreased abundance of Adenosine Triphosphate], in Testis (PMID 34508822)
- lead acetate affects behavior (PMID 32073883)
- lead acetate results in decreased cell aggregation, in Neural Stem Cells, Cells, Cultured (PMID 24260418)
- lead acetate results in increased cell death, in Microglia, Cell Line (PMID 24530660)
- lead acetate results in decreased cell growth, in Sertoli Cells, Cell Line (PMID 30615929)
- [[lead acetate results in increased abundance of Lead] co-treated with [sodium arsenite results in increased abundance of Arsenic]] results in decreased cell migration, in Sertoli Cells, Cell Line, Transformed (PMID 38157908)
- [lead acetate results in increased abundance of Lead] which affects cell morphogenesis, in Sperm Head (PMID 32142724)
- lead acetate results in decreased cell population proliferation, in Testis, Sertoli Cells (PMID 24598511)
- lead acetate results in decreased cell population proliferation, in Testis, Leydig Cells (PMID 22806249)
- [lead acetate results in increased abundance of Lead] which results in increased cell quiescence, in Hematopoietic Stem Cells (PMID 37436718)
- [[lead acetate results in increased abundance of Lead] which results in increased negative regulation of canonical Wnt signaling pathway] which results in increased cell quiescence, in Bone Marrow, Hematopoietic Stem Cells (PMID 37436718)
- Clotrimazole inhibits the reaction [lead acetate results in decreased cell redox homeostasis], in Erythrocytes (PMID 22033380)
- Glycine inhibits the reaction [lead acetate results in decreased cell redox homeostasis], in Testis (PMID 36088639)
- Glycine inhibits the reaction [lead acetate results in decreased cell redox homeostasis], in Spermatozoa (PMID 36088639)
- Glycine inhibits the reaction [[lead acetate results in decreased cell redox homeostasis] which results in decreased abundance of Antioxidants], in Testis (PMID 36088639)
- Glycine inhibits the reaction [[lead acetate results in decreased cell redox homeostasis] which results in decreased abundance of Antioxidants], in Spermatozoa (PMID 36088639)
- lead acetate results in decreased cell redox homeostasis, in Erythrocytes (PMID 22033380)
